Olfr779 (MGI:MGI:3030613)
GO-CAM causal activity model. Organism: Mus musculus.

Annotated activities:
- Or6c6b acts causally upstream of or within sensory perception of smell [sequence alignment: PMID 14611657]
- Or6c6b acts causally upstream of or within G protein-coupled receptor signaling pathway [sequence alignment: PMID 14611657]
- Or6c6b has olfactory receptor activity [sequence alignment: PMID 14611657]
Other statements:
- Or6c6b (located in membrane) [sequence alignment: PMID 14611657]